Peptidoglycan biosynthesis in Chlorobium chlorochromatii (strain CaD3)

Class: Cell wall biogenesis

Member: D-alanine--D-alanine ligase, gene ddl (Cag_0905), UniProt Q3AS55, EC 6.3.2.4
  2 D-alanine + ATP = D-alanyl-D-alanine + ADP + phosphate + H(+) [RHEA:11224]
  Cofactors: Mg(2+), Mn(2+)
  Location: Cytoplasm
  Evidence for the pathway: by sequence model
Member: Phospho-N-acetylmuramoyl-pentapeptide-transferase, gene mraY (Cag_0052), UniProt Q3ANV6, EC 2.7.8.13
  UDP-N-acetyl-alpha-D-muramoyl-L-alanyl-gamma-D-glutamyl-meso-2,6-diaminopimeloyl-D-alanyl-D-alanine + di-trans,octa-cis-undecaprenyl phosphate = di-trans,octa-cis-undecaprenyl diphospho-N-acetyl-alpha-D-muramoyl-L-alanyl-D-glutamyl-meso-2,6-diaminopimeloyl-D-alanyl-D-alanine + UMP [RHEA:28386]
  Cofactors: Mg(2+)
  Location: Cell inner membrane; Multi-pass membrane protein
  Evidence for the pathway: by sequence model
Member: UDP-N-acetylglucosamine 1-carboxyvinyltransferase, gene murA (Cag_1282), UniProt Q3AR32, EC 2.5.1.7
  phosphoenolpyruvate + UDP-N-acetyl-alpha-D-glucosamine = UDP-N-acetyl-3-O-(1-carboxyvinyl)-alpha-D-glucosamine + phosphate [RHEA:18681]
  Location: Cytoplasm
  Evidence for the pathway: by sequence model
Member: UDP-N-acetylmuramate--L-alanine ligase, gene murC (Cag_0056), UniProt Q3ANV2, EC 6.3.2.8
  UDP-N-acetyl-alpha-D-muramate + L-alanine + ATP = UDP-N-acetyl-alpha-D-muramoyl-L-alanine + ADP + phosphate + H(+) [RHEA:23372]
  Location: Cytoplasm
  Function: Cell wall formation.
  Evidence for the pathway: by sequence model
Member: UDP-N-acetylmuramoylalanine--D-glutamate ligase, gene murD (Cag_0053), UniProt Q3ANV5, EC 6.3.2.9
  UDP-N-acetyl-alpha-D-muramoyl-L-alanine + D-glutamate + ATP = UDP-N-acetyl-alpha-D-muramoyl-L-alanyl-D-glutamate + ADP + phosphate + H(+) [RHEA:16429]
  Location: Cytoplasm
  Evidence for the pathway: by sequence model
Member: UDP-N-acetylglucosamine--N-acetylmuramyl-(pentapeptide) pyrophosphoryl-undecaprenol N-acetylglucosamine transferase, gene murG (Cag_0055), UniProt Q3ANV3, EC 2.4.1.227
  di-trans,octa-cis-undecaprenyl diphospho-N-acetyl-alpha-D-muramoyl-L-alanyl-D-glutamyl-meso-2,6-diaminopimeloyl-D-alanyl-D-alanine + UDP-N-acetyl-alpha-D-glucosamine = di-trans,octa-cis-undecaprenyl diphospho-[N-acetyl-alpha-D-glucosaminyl-(1->4)]-N-acetyl-alpha-D-muramoyl-L-alanyl-D-glutamyl-meso-2,6-diaminopimeloyl-D-alanyl-D-alanine + UDP + H(+) [RHEA:31227]
  Location: Cell inner membrane; Peripheral membrane protein; Cytoplasmic side
  Evidence for the pathway: by sequence model
